Organism: Oceanobacillus iheyensis HTE831
Source: RegPrecise 3
Regulator type: RNA regulatory element
Size: 3 genes in 1 operons
Method: comparative genomics reconstruction; positions are relative to the first gene's start codon

Regulated operons:
- OB0097-cysE-cysS. Element: ATAAAACGTAGAAGA... at -180 (score 109.1). Genes: OB0097: Hypothetical protein; cysE (OB0098): Serine acetyltransferase (EC 2.3.1.30); cysS (OB0099): Cysteinyl-tRNA synthetase (EC 6.1.1.16).

Regulon: T-box(Cys) regulon
Biological process: Amino acid metabolism
Effector: Cys-tRNA
Regulator family: RF00230
Regulog: T-box(Cys) - Bacillales
